MNXR204819: reaction in the MetaNetX namespace

Reaction: heptaglutamyl folate (DHF) (MNXM1560298) + ADP (MNXM40333) + phosphate (MNXM9) = ATP (MNXM3) + Hexaglutamyl folate (MNXM56392) + L-glutamate (MNXM741173)
Not balanced or not checked.

The same reaction in each source database:
- VMH FPGS6: ATP + L-glutamate + hexaglutamyl folate (DHF) => h + ADP + hydrogenphosphate + heptaglutamyl folate (DHF)
- VMH FPGS6m: L-glutamate + hexaglutamyl folate (DHF) + ATP => h + heptaglutamyl folate (DHF) + ADP + hydrogenphosphate
